C5AR1: pathway-derived functional interactions
Reactome functional interaction network. Organism: Homo sapiens.

- C5AR1 acts on [activation] GRK6.
- C5AR1 is acted on by [expression control] NR3C1.
- C5AR1 is functionally linked, without direction, to [same complex, shared input] C5, CCL18, CCL20, CCL21, CCL26, CCL27, CX3CL1, GNAI1, GNAI2, GNAI3, GNAT3, GNB1, GNG2.
- C5AR1 is functionally linked, without direction, to [same complex] GNA15, GNB3, GNG10, GNG12, GNG3, GNG4, GNG5, GNG7, GNG8.
- C5AR1 is inhibited by (-) [inhibition] GPSM1, GPSM3.